Relations of Homo sapiens ATP4A in Recon X, through Pathway Commons
These relations were computed from reaction records, so a cited paper may support only one of the underlying steps.

ATP4A catalyses a step that follows the step catalysed by SLC12A1 [PMID 2160952, 7629105, 7900835, 8640224, 10617769, 12657561 and 1 more]; SLC12A4 [PMID 1656976, 2160952, 7900835, 8045293, 8663127, 10187864 and 7 more]; SLC12A5 [PMID 1656976, 2160952, 7900835, 8045293, 8663127, 10187864 and 7 more]; SLC12A6 [PMID 1656976, 2160952, 7900835, 8045293, 8663127, 10187864 and 7 more]; SLC12A7 [PMID 1656976, 2160952, 7900835, 8045293, 8663127, 10187864 and 7 more]; SLC1A1 [PMID 1656976, 2160952, 7521911, 7791878, 7859077, 7900835 and 6 more]; SLC1A2 [PMID 1656976, 2160952, 7521911, 7791878, 7859077, 7900835 and 6 more]; SLC1A6 [PMID 1656976, 2160952, 7521911, 7791878, 7859077, 7900835 and 6 more]; SLC1A7 [PMID 1656976, 2160952, 7521911, 7791878, 7859077, 7900835 and 6 more]; SLC24A2 [PMID 1656976, 2160952, 7900835, 8045293, 9478004, 9856482 and 7 more]; SLC24A3 [PMID 1656976, 2160952, 7900835, 8045293, 9478004, 9856482 and 7 more]; SLC6A4 [PMID 2160952, 7900835, 12719981].
ATP4A catalyses a step that precedes the step catalysed by SLC12A1 [PMID 2160952, 7629105, 7900835, 8640224, 10617769, 12657561 and 1 more]; SLC12A4 [PMID 1656976, 2160952, 7900835, 8045293, 8663127, 10187864 and 7 more]; SLC12A5 [PMID 1656976, 2160952, 7900835, 8045293, 8663127, 10187864 and 7 more]; SLC12A6 [PMID 1656976, 2160952, 7900835, 8045293, 8663127, 10187864 and 8 more]; SLC12A7 [PMID 1656976, 2160952, 7900835, 8045293, 8663127, 10187864 and 7 more]; SLC1A1 [PMID 1656976, 2160952, 7521911, 7791878, 7859077, 7900835 and 9 more]; SLC1A2 [PMID 1656976, 2160952, 7521911, 7791878, 7859077, 7900835 and 6 more]; SLC1A6 [PMID 1656976, 2160952, 7521911, 7791878, 7859077, 7900835 and 6 more]; SLC1A7 [PMID 1656976, 2160952, 7521911, 7791878, 7859077, 7900835 and 6 more]; SLC24A2 [PMID 1656976, 2160952, 7900835, 8045293, 9478004, 9856482 and 7 more]; SLC24A3 [PMID 1656976, 2160952, 7900835, 8045293, 9478004, 9856482 and 7 more]; SLC6A4 [PMID 2160952, 7900835, 12719981]; SLC9A7 [PMID 2160952, 7900835, 11279194, 15522866]; SLC9A8 [PMID 2160952, 7900835, 11279194, 15522866].
ATP4A controls transport of the chemical potassium(1+) [PMID 1656976, 2160952, 7900835, 8045293, 18536934].
ATP4A is in a complex with ATP4B [PMID 14681455, 17255364, 19064992].